Relations of Homo sapiens ADPRM in KEGG, through Pathway Commons
The pairs below are inferred automatically from reactions and complexes. Any citations are for those, not for the pair itself.

ADPRM catalyses a step that follows the step catalysed by CD38 [PMID 8253715].
ADPRM catalyses a step that precedes the step catalysed by ACSL4; ACSM5; ACSS2; ADPGK; ASNS; ASS1; CARNS1; FBP1; GK2; HLCS; LIPT1; NADSYN1; PPCS; RBKS; RPIA [PMID 14988808, 17052728, 18462755, 21389046, 25692488]; SEPHS1; SGMS1; SLC27A5; ST3GAL1; ST3GAL5; ST6GAL1; ST6GALNAC1; ST6GALNAC3; ST6GALNAC4; ST6GALNAC5.
ADPRM catalyses a step that precedes the step catalysed by ST6GALNAC6; ST8SIA1; ST8SIA5; TKTL2.